Organism: Salinibacter ruber (strain DSM 13855 / M31)

Sub-pathway: CoA from (R)-pantothenate
Step 1 of 5: Type III pantothenate kinase, gene coaX (SRU_0528), UniProt Q2S560, EC 2.7.1.33
  (R)-pantothenate + ATP = (R)-4'-phosphopantothenate + ADP + H(+) [RHEA:16373]
  Cofactors: NH4(+), K(+)
  Location: Cytoplasm
  Evidence for the pathway: by sequence model
Step 5 of 5: Dephospho-CoA kinase, gene coaE (SRU_2791), UniProt Q2RYU8, EC 2.7.1.24
  3'-dephospho-CoA + ATP = ADP + CoA + H(+) [RHEA:18245]
  Location: Cytoplasm
  Evidence for the pathway: by sequence model

Pathway: coenzyme A biosynthesis (cofactor biosynthesis) in Salinibacter ruber (strain DSM 13855 / M31).
